Relations of Homo sapiens PTGES3L in Comparative Toxicogenomics Database, through Pathway Commons

PTGES3L is affected by N(alpha)-methyl-L-tryptophan [PMID 31054353]; doxorubicin [PMID 29803840]; triclosan [PMID 30510588].